Reaction: iodide (MNXM1371248) + Acceptor (MNXM8975) + thyronamine (MNXM9157) = a reduced two electron carrier (MNXM36) + 3-iodothyronamine (MNXM6817)
Not balanced or not checked.
Compounds:
- iodide (MNXM1371248; chebi:16382), I, charge -1, SMILES [I-]
- Acceptor (MNXM8975; keggC:C00028)
- thyronamine (MNXM9157; chebi:233334), C14H16NO2, charge 1, SMILES [NH3+]CCC1=CC=C(OC2=CC=C(O)C=C2)C=C1
- a reduced two electron carrier (MNXM36; metacycM:Donor-H2), H4*, charge 0, SMILES [H][*]([H])([H])[H]
- 3-iodothyronamine (MNXM6817; chebi:231647), C14H15INO2, charge 1, SMILES [NH3+]CCC1=CC(I)=C(OC2=CC=C(O)C=C2)C=C1

The same reaction in each source database:
- MetaCyc: 3-iodothyronamine + a reduced two electron carrier => thyronamine + an oxidized electron carrier + iodide + H+
- ModelSEED: 3-iodothyronamine + Donor-H2 = H+ + I- + Acceptor + T0AM

Names: 3-iodothyronamine deiodinase; RXN-12049.c; RXN-12049.e

Source identifiers: MetaCyc RXN-12049, ModelSEED rxn22354, ModelSEED rxn22355
MetaNetX MNXR117316
